TreR regulon
Yersinia pestis KIM, RegPrecise 3

Biological process: Trehalose utilization
Effector: Trehalose-6-phosphate
Regulator family: LacI
Regulator locus tag: y0165
Regulog: TreR - Enterobacteriales
Regulator type: Transcription factor
Regulation mode: repressor
Size: 2 genes in 1 operons
Method: comparative genomics reconstruction; positions are relative to the first gene's start codon

Regulated operons:
- treB-treC. Site: AAATGGGAACGTTCCCATTC at -321 (score 6.6). Genes: treB (y0166): PTS system, trehalose-specific IIB component (EC 2.7.1.69) / PTS system, trehalose-specific IIC component (EC 2.7.1.69); treC (y0167): Trehalose-6-phosphate hydrolase (EC 3.2.1.93).
